A drug

Properties:
* Source: Atropa belladonna
* Component: Hyoscyamine, Atropine, Norhyoscyamine, Scopolamine

Efficacy:
* Muscle relaxant, Mydriatic

The drug described above: Belladonna leaf (USP)
KEGG drug D03223

Classification:
* Anatomical Therapeutic Chemical (ATC) classification > A ALIMENTARY TRACT AND METABOLISM > A03 DRUGS FOR FUNCTIONAL GASTROINTESTINAL DISORDERS > A03B BELLADONNA AND DERIVATIVES, PLAIN > A03BA Belladonna alkaloids, tertiary amines > A03BA04 Belladonna total alkaloids
* Risk category of Japanese OTC drugs > Second-class OTC drugs > Inorganic and organic chemicals > Belladonna extract
* Risk category of Japanese OTC drugs > Second-class OTC drugs > Crude drugs > Belladonna
* Risk category of Japanese OTC drugs > Third-class OTC drugs > Crude drugs > Belladonna
* Crude drugs > Dicot plants: asterids > Solanaceae (nightshade family)

Comment:
* Major component: Hyoscyamine
* ATC code: A03BA04
* Chemical structure group: DG00054

Cross-references:
* PubChem: 17397376
